Pathway figure: The Piwi-piRNA pathway exhibits multiple regulatory functions of gene expression in diverse organisms
Paper: Beyond transposons: the epigenetic and somatic functions of the Piwi-piRNA mechanism. Jamy C Peng, et al. Curr Opin Cell Biol. ;25(2):190-194. PMC3651849, F1

Caption: The Piwi-piRNA pathway exhibits multiple regulatory functions of gene expression in diverse organisms. In the nucleus, PIWI-piRNA complex can regulate HP1, H3K9 methylation, and DNA methylation to influence transcription of selected protein-encoding genes, imprinting loci, or transposons. In the cytoplasm, PIWI-piRNA complex can suppress transposons in the nuage, interact with Hsp90-HOP to influence canalization, or interact with translational initiators (eIF) to inhibit polysomes and subsequent protein translation. This model is modified from Juliano et al. (2011) Ann. Rev. Genetics 45:447–69.
